# procollagen-lysine,2-oxoglutarate 5-dioxygenase, invertebrate
KEGG ortholog K13647
Symbol: PLODN
EC: 1.14.11.4

Reactions catalysed
- Protein lysine + 2-Oxoglutarate + Oxygen <=> Procollagen 5-hydroxy-L-lysine + Succinate + CO2 (R03376)

Pathways
- Lysine degradation (map00310)
- Metabolic pathways (map01100)

Functional classification
- Enzymes > 1. Oxidoreductases > 1.14  Acting on paired donors, with incorporation or reduction of molecular oxygen > 1.14.11  With 2-oxoglutarate as one donor, and incorporation of one atom of oxygen into each donor > 1.14.11.4  procollagen-lysine 5-dioxygenase

Genes in model organisms
- Drosophila melanogaster (fruit fly): Plod
- Caenorhabditis elegans (nematode): let-268

Cross-references
- GO: 0008475

References
- Bunt S et al. Characterisation of the Drosophila procollagen lysyl hydroxylase, dPlod. Gene Expr Patterns 11:72-8 (2011) doi:10.1016/j.gep.2010.09.006
